Pathway figure: Ginkgolide biosynthetic pathway
Paper: Combining Metabolic Profiling and Gene Expression Analysis to Reveal the Biosynthesis Site and Transport of Ginkgolides in Ginkgo biloba L. Xu Lu, et al. Front Plant Sci. 2017;8:872. PMC5445427, F1
Text mining of the figure suggests these Homo sapiens genes: IDS, GATA3, IRF6

Caption: Ginkgolide biosynthetic pathway. DXS, DXP synthase; MEP, 2-C-methyl-D-erythritol-4-phosphate; DXR, DXP reductase; IDS, isopentenyl diphosphate isomerase; GGPPS, geranylgeranyl diphosphate synthase; HDR, 1-hydroxy-2-methyl-2-(E)-butenyl-4-diphosphate reductase; LPS, levopimaradiene synthase; CYP450, cytochrome P450-dependent oxidoreductase.
